Relations of Homo sapiens FDCSP in Comparative Toxicogenomics Database, through Pathway Commons

FDCSP is affected by N(alpha)-methyl-L-tryptophan [PMID 31054353]; aflatoxin B1 [PMID 27153756]; nickel atom [PMID 25583101]; quercitrin [PMID 25193878]; valproic acid [PMID 29154799].